norclozapine
Mus musculus, Comparative Toxicogenomics Database, MeSH C058272

Interactions in context:
- CYP1A2 protein results in increased metabolism of norclozapine (PMID 12969762)
